Pathway figure: Tanshinones and partial biosynthetic pathway in S
Paper: Cytochrome P450 promiscuity leads to a bifurcating biosynthetic pathway for tanshinones. Juan Guo, et al. New Phytol. ;210(2):525-534. PMC4930649, F1

Caption: Tanshinones and partial biosynthetic pathway in S. miltiorrhiza. (a) Representative tanshinones found in S. miltiorrhiza. (b) Proposed partial biosynthetic pathway of tanshinones. The red arrow indicates the oxidation reaction catalyzed by the CYP76AH3 enzyme. The blue arrow indicates the oxidation reaction catalyzed by the CYP76AK1 enzyme.
